Reaction catalysed:
- 1-haloalkane + H2O = a halide anion + a primary alcohol + H(+)
Rhea reactions: 1-haloalkane + H2O = a halide anion + a primary alcohol + H(+) (RHEA:19081); 1,2-dichloroethane + H2O = 2-chloroethanol + chloride + H(+) (RHEA:25185)
Pathways recorded on its proteins:
- Xenobiotic degradation; haloalkane degradation (3)
- Xenobiotic degradation; 1,2-dichloroethane degradation; glycolate from 1,2-dichloroethane (2)
- Xenobiotic degradation; gamma-hexachlorocyclohexane degradation (2)
- Xenobiotic degradation; 1,2-dibromoethane degradation (1)
- Xenobiotic degradation; 1,3-dichloropropene degradation (1)

Swiss-Prot proteins (33 in 27 organisms):
- Agrobacterium fabrum (strain C58 / ATCC 33970) (Agrobacterium tumefaciens (strain C58)): dhaA (Q8U671)
- Bradyrhizobium diazoefficiens (strain JCM 10833 / BCRC 13528 / IAM 13628 / NBRC 14792 / USDA 110): dhaA (P59337)
- Caulobacter sp. (strain K31): dhmA (B0SY51)
- Caulobacter vibrioides (strain ATCC 19089 / CIP 103742 / CB 15) (Caulobacter crescentus): dhmA (Q9A919)
- Caulobacter vibrioides (strain NA1000 / CB15N) (Caulobacter crescentus): dhmA (B8H3S9)
- Mesorhizobium japonicum (strain LMG 29417 / CECT 9101 / MAFF 303099) (Mesorhizobium loti (strain MAFF 303099)): dhaA (Q98C03)
- Mycobacterium avium: dhmA (Q93K00)
- Mycobacterium bovis (strain ATCC BAA-935 / AF2122/97): dhaA (Q9XB14), dhmA1 (P64302), dhmA2 (P64304)
- Mycobacterium bovis (strain BCG / Pasteur 1173P2): dhaA (A1KLS7)
- Mycobacterium bovis (strain BCG / Tokyo 172 / ATCC 35737 / TMC 1019): dhaA (C1AF48)
- Mycobacterium marinum (strain ATCC BAA-535 / M): dhmA (B2HJU9)
- Mycobacterium sp. (strain GP1): dhaAF (Q9ZER0)
- Mycobacterium tuberculosis (strain ATCC 25177 / H37Ra): dhaA (A5U5S9)
- Mycobacterium tuberculosis (strain ATCC 25618 / H37Rv): dhaA (P9WMR9), dhmA1 (P9WMS3), dhmA2 (P9WMS1)
- Mycobacterium tuberculosis (strain CDC 1551 / Oshkosh): dhaA (P9WMR8), dhmA1 (P9WMS2), dhmA2 (P9WMS0)
- Mycolicibacterium paratuberculosis (strain ATCC BAA-968 / K-10) (Mycobacterium paratuberculosis): dhmA (Q73Y99)
- Mycolicibacterium smegmatis (strain ATCC 700084 / mc(2)155) (Mycobacterium smegmatis): dhaA (Q938B4)
- Phenylobacterium zucineum (strain HLK1): dhmA (B4RF90)
- Pseudomonas pavonaceae: dhaA (P0A3G4)
- Psychrobacter cryohalolentis (strain ATCC BAA-1226 / DSM 17306 / VKM B-2378 / K5): dhmA (Q1QBB9)
- Rhodococcus rhodochrous: dhaA (P0A3G2)
- Rhodococcus sp: dhaA (P0A3G3)
- Rhodococcus sp. (strain TDTM0003): dhaA (P59336)
- Sphingobium indicum (strain DSM 16412 / CCM 7286 / MTCC 6364 / B90A): linB (A0A1L5BTC1)
- Sphingobium indicum (strain DSM 16413 / CCM 7287 / MTCC 6362 / UT26 / NBRC 101211 / UT26S) (Sphingobium japonicum): linB (D4Z2G1)
- Xanthobacter autotrophicus: dhlA (P22643)
- Xanthobacter flavus: dhlA (Q6Q3H0)

This is EC 3.8.1.5, haloalkane dehalogenase.
Other names: 1-chlorohexane halidohydrolase
Class: Hydrolases (EC 3.-.-.-) > Acting on halide bonds (EC 3.8.-.-) > In C-halide compounds (EC 3.8.1.-)
Comments:
- Acts on a wide range of 1-haloalkanes, haloalcohols, haloalkenes and some haloaromatic compounds.
